Left side:
- 1-O-hexadecyl-2-nonadioyl-sn-glycero-3-phosphocholine [1-O-hexadecyl-2-(8-carboxyoctanoyl)-sn-glycero-3-phosphocholine(1−)]: CHEBI:138269; formula C33H65NO9P, charge -1; SMILES CCCCCCCCCCCCCCCCOC[C@H](COP(=O)([O-])OCC[N+](C)(C)C)OC(=O)CCCCCCCC(=O)[O-]
- H2O [water]: CHEBI:15377; formula H2O, charge 0; SMILES O
Right side:
- nonanedioate [azelaate(2−)]: CHEBI:78208; formula C9H14O4, charge -2; SMILES O=C([O-])CCCCCCCC(=O)[O-]
- 1-O-hexadecyl-sn-glycero-3-phosphocholine [lysophosphatidylcholine O-16:0/0:0]: CHEBI:64496; formula C24H52NO6P, charge 0; SMILES CCCCCCCCCCCCCCCCOC[C@@H](O)COP(=O)([O-])OCC[N+](C)(C)C
- H(+) [hydron]: CHEBI:15378; formula H, charge 1; SMILES [H+]
Reaction SMILES (left to right): CCCCCCCCCCCCCCCCOC[C@H](COP(=O)([O-])OCC[N+](C)(C)C)OC(=O)CCCCCCCC(=O)[O-].[H]O[H]>>O=C([O-])CCCCCCCC(=O)[O-].CCCCCCCCCCCCCCCCOC[C@@H](O)COP(=O)([O-])OCC[N+](C)(C)C.[H+]
Status: approved, chemically balanced.

Enzymes curated in Swiss-Prot (3 proteins, 3 organisms):
- Mus musculus (Mouse): Abhd3, Phospholipase ABHD3 (Q91ZH7; physiological direction left-to-right; experimental; PMID:21926997)
- Bos taurus (Bovine): ABHD3, Phospholipase ABHD3 (Q0VC00; physiological direction left-to-right; by similarity)
- Homo sapiens (Human): ABHD3, Phospholipase ABHD3 (Q8WU67; physiological direction left-to-right; by similarity)

Literature: PMID:21926997

These participants make up RHEA:54552: 1-O-hexadecyl-2-nonadioyl-sn-glycero-3-phosphocholine + H2O = nonanedioate + 1-O-hexadecyl-sn-glycero-3-phosphocholine + H(+)
